Pathway figure: Emerging Role of OTUB2 in Diseases: From Cell Signaling Pathway to Physiological Function
Paper: The Emerging Role of OTUB2 in Diseases: From Cell Signaling Pathway to Physiological Function. Jun Li, et al. Front Cell Dev Biol. 2022;10:820781. PMC8926145, F3
Text mining of the figure suggests these Homo sapiens genes: TRAF6, TAB2, OTUB2

Caption: The role of OTUB2 in the NF-kappaB pathway. (A). In cancer tissue, OTUB2 could not only remove the K48 polyubiquitin chain bound to TRAF6 but also increase the level of phosphorylated p65 (The intermediate pathway may be OTUB2-mediated K48 deubiquitination of phosphokinase targeting p65, not shown in the figure). As an E3 ubiquitin ligase, TRAF6 could ubiquitinate the key molecules TAB2 and NEMO in the NF-kappaB pathway. The K63 polyubiquitination chain of TAB2 interacted with the regulatory subunit of TAK1 to initiate the catalytic activity of TAK1. TAK1 made the phosphorylation activation of the IKK complex inevitable. The IKK complex dissociated the downstream molecule inhibitor of kappaB alpha (IkappaBα) from NF-kappaB (p-p65 + p50). The next fate of IkappaBα in isolation was added with the K48 polyubiquitin chain followed by proteasome degradation. Then the NF-kappaB escaped the restriction of the IkappaBα, entered the nucleus to induce the expression of related anti-apoptotic genes, and promoted the progression of cancer. (B). In pancreatic tissue, OTUB2 cleaved the K63 polyubiquitin chain of NEMO guided by TRAF6, and the K63 polyubiquitin chain of NEMO was a sufficient condition for the activation of the IKK complex. Therefore, the NF-kappaB pathway was blocked in the IKK complex. Different from cancer tissue, physiologically, the expression of target genes induced by NF-kappaB tended to cause the apoptosis of pancreatic β-cells, so OTUB2 protected the only pancreatic β-cells that secreted hypoglycemic hormones in the human body.
